TBL1X (transducin (beta)-like 1X-linked)
Signalling relations curated in SPIKE. Organism: Homo sapiens.

- Member of: Siah1-sip E3 ligase (complex); TBL1X/TBL1Y (family)
- Interacts with: SIAH1 (IP) [PMID 11389839, 16713569]; NCOR1 (IP) [PMID 16713569]